# PedR regulon

Organism: Prochlorococcus marinus str. MIT 9313
Source: RegPrecise 3
Regulator type: Transcription factor
Regulation mode: repressor (activator)
Size: 2 genes in 2 operons
Method: comparative genomics reconstruction; positions are relative to the first gene's start codon

Regulated operons:
- pedR. Site: AAGTAAATCTGATT at -366 (score 3.7). Genes: pedR (PMT2014): Thioredoxin status sensitive transcription regulator, LuxR family.
- ndhD. Site: GAGTAGATATACTC at -155 (score 4.2). Genes: ndhD (PMT0427): NADH dehydrogenase subunit.

Biological process: Photosynthesis; Carbon fixation
Effector: Trx, thioredoxin protein
Regulator family: LuxR
Regulator locus tag: PMT2014
Regulog: PedR - Cyanobacteria
